Organism: Shigella flexneri serotype 5b (strain 8401)

Sub-pathway: (S)-dihydroorotate from bicarbonate
Step 2 of 3: Aspartate carbamoyltransferase catalytic subunit, gene pyrB (SFV_4247), UniProt Q0SXI6, EC 2.1.3.2
  carbamoyl phosphate + L-aspartate = N-carbamoyl-L-aspartate + phosphate + H(+) [RHEA:20013]
  Evidence for the pathway: by sequence model
Step 3 of 3: Dihydroorotase, gene pyrC (SFV_1084), UniProt Q0T5X0, EC 3.5.2.3
  (S)-dihydroorotate + H2O = N-carbamoyl-L-aspartate + H(+) [RHEA:24296]
  Cofactors: Zn(2+)
  Function: Catalyzes the reversible cyclization of carbamoyl aspartate to dihydroorotate.
  Evidence for the pathway: by sequence model

Sub-pathway: orotate from (S)-dihydroorotate (quinone route)
Step 1 of 1: Dihydroorotate dehydrogenase (quinone), gene pyrD (SFV_0954), UniProt Q0T689, EC 1.3.5.2
  (S)-dihydroorotate + a quinone = orotate + a quinol [RHEA:30187]
  Cofactors: FMN
  Location: Cell membrane; Peripheral membrane protein
  Function: Catalyzes the conversion of dihydroorotate to orotate with quinone as electron acceptor.
  Evidence for the pathway: by sequence model

Sub-pathway: UMP from orotate
Step 1 of 2: Orotate phosphoribosyltransferase, gene pyrE (SFV_3888), UniProt Q0SYG9, EC 2.4.2.10
  orotidine 5'-phosphate + diphosphate = orotate + 5-phospho-alpha-D-ribose 1-diphosphate [RHEA:10380]
  Cofactors: Mg(2+)
  Evidence for the pathway: by sequence model
Step 2 of 2: Orotidine 5'-phosphate decarboxylase, gene pyrF (SFV_1294), UniProt Q0T5B6, EC 4.1.1.23
  orotidine 5'-phosphate + H(+) = UMP + CO2 [RHEA:11596]
  Function: Catalyzes the decarboxylation of orotidine 5'-monophosphate (OMP) to uridine 5'-monophosphate (UMP).
  Evidence for the pathway: by sequence model

Pathway: UMP biosynthesis via de novo pathway (pyrimidine metabolism) in Shigella flexneri serotype 5b (strain 8401).
